SEED subsystem: Aminoglycoside adenylyltransferases

Resistance to the aminoglycosides

Variant codes:
1 = monofunctional spectinomycin adenyltransferase
2 = bifunctional streptinomycin/spectinomycin adenyltransferase


Streptomycin 3''-O-adenylyltransferase (EC 2.7.7.47); Spectinomycin 9-O-adenylyltransferase is a dual-specificiy enzyme.
The prototype is on a transposon on the R100 plasmid.

The spectinomycin-specific gene is:

Murphy,E. 1985. Nucleotide sequence of a spectinomycin adenyltransferase AAD(9) determinant from Staphylococcus aureus and its relationship to AAD(3') (9). Mol. Gen. Genet. 200; 33-39.

Also see:

LeBlanc,D.J., Lee,L.N. and Inamine,J.M. 1991. Cloning and nucleotide base sequence analysis of a spectinomycin adenyltransferase AAD(9) determinant from Enterococcus faecalis. Antimicrob. Agents Chemother. 35; 1804-1810.

These latter genes are misannotated in Swiss-Prot and UniProt.